TADA3: innate immunity interactions
Curated in InnateDB. Organism: Homo sapiens.

TADA3 interacts with USP5 (physical association). pull down, epithelial cell, embryonic kidney cell line, PMID 16189514; affinity chromatography technology, PMID 16189514